Snap23 (MGI:MGI:109356)
Organism: Mus musculus
Type: Gene Ontology causal activity model

Annotated activities:
- Snap23 acts causally upstream of or within exocytosis [PMID 18505797]
- Snap23 has protein binding; input Stx3 [PMID 18505797]
- Snap23 has protein binding; input Stxbp5 [PMID 12832401]
- Snap23 has protein binding; input Stx4a [PMID 10394363]
Other statements:
- Snap23 (located in cytoplasmic vesicle) [PMID 18505797]
- Snap23 (located in plasma membrane) [PMID 18505797]
- Snap23 (part of SNARE complex (located in plasma membrane (part of pancreatic acinar cell; part of pancreatic acinus))) [PMID 18535671]
- Snap23 (part of SNARE complex (located in zymogen granule membrane (part of pancreatic acinus; part of pancreatic acinar cell))) [PMID 18535671]